GntR regulon
Corynebacterium glutamicum ATCC 13032, RegPrecise 3

Biological process: Gluconate utilization
Effector: Gluconate
Regulator family: GntR/Others
Regulator locus tag: cg1935, cg2783
Regulog: GntR - Corynebacteriaceae
Regulator type: Transcription factor
Regulation mode: repressor, activator
Size: 11 genes in 7 operons
Method: comparative genomics reconstruction; positions are relative to the first gene's start codon

Regulated operons:
Operon gntR
  Site: AATGGTAATCACATT at -61 (score 4)
  gntR (cg2783): Gluconate utilization transcriptional regulator GntR, GntR family
Operon ptsS
  Site: AAAGGTGACACTATT at -174 (score 4)
  ptsS (cg2925): Sucrose-specific PTS system, IIBC component
Operon ptsG
  Site: AAAAGTATTACCTTT at -326 (score 4.4)
  ptsG (cg1537): Glucose-specific PTS system, IIABC component
Operon tkt-tal-zwf-opcA-devB
  Site: ATTGATCACACCTTT at -217 (score 5.1)
  tkt (cg1774): Transketolase (EC 2.2.1.1)
  tal (cg1776): Transaldolase (EC 2.2.1.2)
  zwf (cg1778): Glucose-6-phosphate 1-dehydrogenase (EC 1.1.1.49)
  opcA (cg1779): Glucose-6-P dehydrogenase subunit
  devB (cg1780): 6-phosphogluconolactonase (EC 3.1.1.31)
Operon gntK
  Site: TATGATAGTACCAAT at -76 (score 4.7)
  gntK (cg2732): Gluconokinase (EC 2.7.1.12)
Operon gntP
  Site: TTTGATCATACTAAT at -50 (score 4.9)
  gntP (cg3216): Gluconate permease
Operon gnd
  Site: AATGGTCACACCTTT at -41 (score 5)
  gnd (cg1643): 6-phosphogluconate dehydrogenase, decarboxylating (EC 1.1.1.44)
